Complex: High-throughput cluster 176
Organism: Saccharomyces cerevisiae S288C
Source: YHTP2008, clusters from affinity purification and mass spectrometry

Subunits:
ATP3
ATP5
ATP7

Related known complex: F0/F1 ATP synthase (complex V)